UDP-N-acetylmuramoyl-L-alanine (cpd00890) in ModelSEED biochemistry

formula C23H33N4O20P2, charge -3, mass 747.0; SMILES CC(=O)N[C@H]1[C@@H](OP(=O)([O-])OP(=O)([O-])OC[C@H]2O[C@@H](n3ccc(=O)[nH]c3=O)[C@H](O)[C@@H]2O)O[C@H](CO)[C@@H](O)[C@@H]1O[C@H](C)C(=O)N[C@@H](C)C(=O)[O-]; InChIKey NTMMCWJNQNKACG-KBKUWGQMSA-K

Synonyms: UDP-N-acetyl-alpha-D-muramoyl-L-Ala; UDP-N-acetyl-alpha-D-muramoyl-L-alanine; UDP-N-acetyl-alpha-D-muramyl-L-Ala; UDP-N-acetylmuramyl-L-Ala

KEGG C01212; MetaCyc CPD0-1456; ChEBI 83898; BiGG uama

Formed in:
- ATP + L-Alanine + UDP-MurNAc <=> ADP + Phosphate + H+ + UDP-N-acetylmuramoyl-L-alanine (rxn02286, EC 6.3.2.8)
- ATP + L-Alanine + UDP-MurNAc => H2O + ADP + Phosphate + UDP-N-acetylmuramoyl-L-alanine (rxn11251)
Consumed in:
- ATP + D-Glutamate + UDP-N-acetylmuramoyl-L-alanine <=> ADP + Phosphate + H+ + UDP-N-acetylmuramoyl-L-alanyl-D-glutamate (rxn02008, EC 6.3.2.9)
- ATP + D-Glutamate + UDP-N-acetylmuramoyl-L-alanine => H2O + ADP + Phosphate + UDP-N-acetylmuramoyl-L-alanyl-D-glutamate (rxn11252)
- ATP + L-Glutamate + UDP-N-acetylmuramoyl-L-alanine <=> ADP + Phosphate + H+ + UDP-N-acetyl-alpha-D-muramoyl-L-alanyl-L-glutamate (rxn47267, EC 6.3.2.aa)